# compound 8 [PMID: 25898023]
Type: synthetic organic

Targets:
1. Rho associated coiled-coil containing protein kinase 1 [ROCK1] (inhibitor, inhibition, selective; pIC50 9.0; human; PMID 25898023)
2. Rho associated coiled-coil containing protein kinase 2 [ROCK2] (inhibitor, inhibition, selective; pIC50 9.0; human; PMID 25898023)